Type: protein
Organism: Homo sapiens

Targets:
[this protein] up-regulates FOXL2 by binding. PMID 16153597
[this protein] is a component of SMN complex (complex). PMID 12065586

Regulator: DDX20
Identifier: Q9UHI6
Protein name: Probable ATP-dependent RNA helicase DDX20